Drug: Fidarestat (JAN/INN)
KEGG drug D01842
Also called: SNK 860; Aldos (TN)

Properties:
* Formula: C12H10FN3O4
* Exact mass: 279.0655
* Mol weight: 279.22

Efficacy:
* Hypoglycemic, Aldose reductase inhibitor

Targets:
* AKR1B1

Pathways of the targets:
* Fructose and mannose metabolism (hsa00051)
* Galactose metabolism (hsa00052)

Class:
* Antidiabetic agent
* DG01882  Aldose reductase inhibitor

Classification:
* Drug groups > Antidiabetic agent > DG01882  Aldose reductase inhibitor
* Target-based classification of drugs > Enzymes > Oxidoreductases (EC1) > Dehydrogenases > AKR1B1

Cross-references:
* CAS: 136087-85-9
* PubChem: 7848904
* PDB-CCD: FID[PDBj]
* LigandBox: D01842
